Caption: Purine metabolism pathway diagram
Paper: Effects of Endophytic Fungus Setophoma terrestris on Growth of Panax notoginseng and Its Rhizosphere Soil Microorganisms. Huali Li, et al. Life (Basel). 2025 Sep;15(9). PMC12471065, F8
Pathway figure: Endophytic Fungus Setophoma terrestris on Growth of Panax notoginseng and Its Rhizosphere Soil Microorganisms
